AAAS: pathway-derived functional interactions
Reactome functional interaction network. Organism: Homo sapiens.

- AAAS acts on [activation, catalysis, same complex, shared input] KPNB1, RAN.
- AAAS acts on [activation, catalysis] KPNA1.
- AAAS acts on [activation, same complex, shared input] ALYREF, CASC3, EIF4A3, MAGOH, MAGOHB, NCBP1, NCBP2, NXF1, NXF2, NXT1, POLDIP3, RBM8A, RNPS1, SRRM1, UPF3B, XPO1.
- AAAS acts on [activation, shared input] CDC40, CHTOP, DHX38, SARNP, SLU7, SRSF1, SRSF11, SRSF2, SRSF3, SRSF4, SRSF5, SRSF6, SRSF7, SRSF9, THOC1, THOC2, THOC3, THOC5, THOC6, THOC7, U2AF1, U2AF1L4, U2AF2, ZC3H11A.
- AAAS acts on [activation] CPSF1, CPSF2, CPSF3, CPSF4, DDX20, EIF4E, FIP1L1, GEMIN2, GEMIN4, GEMIN5, GEMIN6, GEMIN7, GEMIN8, PHAX, SLBP, SMN1, SNRPB, SNRPD1, SNRPD2, SNRPD3, SNRPE, SNRPF, SNRPG, SNUPN, SYMPK, WDR33.
- AAAS acts on [catalysis, same complex, shared input] RANBP2.
- AAAS acts on [catalysis, same complex] UBE2I.
- AAAS acts on [catalysis, same reaction] KPNA2.
- AAAS acts on [catalysis] AGO2, AURKB, BIRC5, CDCA8, GCK, GCKR, HDAC4, HIKESHI, HNRNPC, HSPA1B, INCENP, IPO8, KPNA3, KPNA4, KPNA5, KPNA7, MDM2, PML, SP100, SUMO1, SUMO2, SUMO3, TOP2A, XPOT.
- AAAS inhibits (-) [inhibition] IRF3, IRF7.
- AAAS is acted on by [catalysis] CCNB1, CCNB2, CDK1, NEK6, NEK9.
- AAAS is functionally linked, without direction, to [same complex, shared input] BANF1, HMGA1, NDC1, NPM1, NUP107, NUP133, NUP153, NUP155, NUP160, NUP188, NUP205, NUP210, NUP214, NUP35, NUP37, NUP42, NUP43, NUP50, NUP54, NUP58, NUP62, NUP85, NUP88, NUP93, NUP98, POM121, POM121C, PSIP1, RAE1, SEC13, SEH1L, TPR.
- AAAS is functionally linked, without direction, to [same complex] RANGAP1.
- AAAS is functionally linked, without direction, to [same reaction] GLE1, PIAS3.
- AAAS is functionally linked, without direction, to [shared input] DYNC1H1, DYNC1I1, DYNC1I2, DYNC1LI1, DYNC1LI2, DYNLL1, DYNLL2.
- AAAS is inhibited by (-) [inhibition] ISG15.